L-glutamate degradation VII (to butanoate) (MetaCyc pathway; reactions matched in BKMS-react)

1. pyruvate + CoA + oxidized ferredoxin = acetyl-CoA + CO2 + reduced ferredoxin + 2 H+
   enzyme: pyruvate synthase (EC 1.2.7.1); 2-oxoacid oxidoreductase (ferredoxin) (EC 1.2.7.11); 3-methyl-2-oxobutanoate dehydrogenase (ferredoxin) (EC 1.2.7.7)
   note: natural substrates, generic, protein
   ids: KEGG R01196; MetaCyc PYRUFLAVREDUCT-RXN; BRENDA BR29433
2. H2 + oxidized ferredoxin = reduced ferredoxin + 2 H+
   enzyme: hydrogen dehydrogenase (NADP+) (EC 1.12.1.3); ferredoxin hydrogenase (EC 1.12.7.2);  (EC 1.12.99); hydrogenase (acceptor) (EC 1.12.99.6) [Escherichia coli K-12 hyaB, hybC, hyaA, hybO]
   note: natural substrates, generic, protein
   ids: KEGG R00019; MetaCyc HYDROG-RXN; BRENDA BR40489
3. butanoyl-CoA + 2 NAD+ + 2 reduced ferredoxin [iron-sulfur] cluster = (E)-but-2-enoyl-CoA + 2 NADH + 2 oxidized ferredoxin [iron-sulfur] cluster
   enzyme: butanoyl-CoA dehydrogenase complex (NAD+, ferredoxin) (EC 1.3.1.109)
   note: natural substrates, generic, protein
   ids: MetaCyc RXN-16834; BRENDA BR53263
Gene names in square brackets are Swiss-Prot proteins with that EC number.